Pathway figure: A schematic diagram of Mycobacterium tuberculosis (Mtb) infection and clearance via the autophagic pathway
Paper: Roles of Autophagy in Elimination of Intracellular Bacterial Pathogens. Eun-Kyeong Jo, et al. Front Immunol. 2013;4:97. PMC3644824, F2
Automatic matches of the figure's words to Homo sapiens gene names (unchecked): IFNG, ESX1, RAB8B, IRGM, TEK

Caption: A schematic diagram of Mycobacterium tuberculosis (Mtb) infection and clearance via the autophagic pathway. (A) Mtb, but not M. bovis BCG, has diverse strategies for evading host immune system. Phagosomes containing Mtb do not fuse with lysosomes and mature into the phagolysosomes by preventing phagolysosome biogenesis. The restricted fusion of phagosomes with lysosome is attributable to limited entrance of lysosomal hydrolases to Mtb, preventing acidification of phagosomes. Mtb, but not M. bovis BCG or heat-killed (HK)-Mycobacteria, can evade to the cytosol depending on the ESX-1 Type VII secretion system. (B) Diverse stimuli including toll-like receptors (TLRs), interferon (IFN)-γ, and antimycobacterial antibiotics induce activation of the autophagic pathway to eliminate Mtb. The activation of endosomal and plasma membrane TLRs is linked to the induction of xenophagy of phagocytosed Mtb. IFN-γ induces autophagy through a downstream effector, Irgm1, in human macrophages, which then results in autophagic clearance of Mtb. Antimycobacterial antibiotics activate autophagy, which depends on cellular and mitochondrial reactive oxygen species. (C) The activation of autophagy plays a critical role in the clearance of intracellular Mycobacteria through diverse signaling pathways. First, ubiquitinated proteins are internalized and delivered via vesicles to the late endosome. Cargo receptors, such as p62, recognize ubiquitinated proteins and bind to LC3, contributing to autophagy activation. The autophagic vacuoles which contain ubiquitinated proteins traffic to the late endosome. This process promotes activation of lysosomes and fusion of Mtb-containing phagosomes with the lysosomes. Second, cytosolic recognition of Mtb-DNA via the STING-dependent pathway promotes ubiquitination of Mtb, and delivery of bacteria to autophagosomes through the cargo receptors p62 and NDP52. Finally, various stimuli induce autophagic clearance.
